Organism: Methanosphaera stadtmanae DSM 3091
EC: 4.3.3.6
Specific function: Catalyzes the formation of pyridoxal 5'-phosphate from ribose 5-phosphate (RBP), glyceraldehyde 3-phosphate (G3P) and ammonia. The ammonia is provided by the PdxT subunit. Can also use ribulose 5-phosphate and dihydroxyacetone phosphate as substrates, resulting from enzyme-catalyzed isomerization of RBP and G3P, respectively.
Domains: SOR_SNZ (PF01680)

Pathways
Biosynthesis of cofactors (map01240); pyridoxal 5'-phosphate biosynthesis; Vitamin B6 metabolism (map00750)

Gene Ontology
Biological process: pyridoxal phosphate biosynthetic process
Molecular function: pyridoxal 5'-phosphate synthase (glutamine hydrolysing) activity

References
PMID 16385054

Protein: Pyridoxal 5'-phosphate synthase subunit PdxS (gene PDXS, UniProt Q2NI73, HMDBP13049); also called PLP synthase subunit PdxS, Pdx1